Regulon: HexR regulon
Organism: Shewanella amazonensis SB2B
Source: RegPrecise 3
Regulator type: Transcription factor
Regulation mode: repressor (activator)
Size: 26 genes in 14 operons
Method: comparative genomics reconstruction; positions are relative to the first gene's start codon
Biological process: Central carbohydrate metabolism
Effector: 2-keto-3-deoxy-6-phosphogluconate
Regulator family: RpiR
Regulator locus tag: Sama_1813
Regulog: HexR - Shewanellaceae

Regulated operons:
- aceB-aceA. Site: GTGTAATTAAATTACCT at -343 (score 4.8). Genes: aceB (Sama_2381): Malate synthase (EC 2.3.3.9); aceA (Sama_2380): Isocitrate lyase (EC 4.1.3.1).
- nupC. Site: TTGAAATTTAAGTTCAA at -125 (score 4.3). Genes: nupC (Sama_0971): nucleoside transporter, NupC family.
- gnd. Site: CTGTAATTCAGTTACCA at -74 (score 4.2). Genes: gnd (Sama_1365): 6-phosphogluconate dehydrogenase, decarboxylating (EC 1.1.1.44).
- deoA-deoB-deoD. Site: CTGTAATATTTTTACAG at -85 (score 5). Genes: deoA (Sama_0974): Thymidine phosphorylase (EC 2.4.2.4); deoB (Sama_0975): Phosphopentomutase (EC 5.4.2.7); deoD (Sama_0976): Purine nucleoside phosphorylase (EC 2.4.2.1).
- nqrA-nqrB-nqrC-nqrD-nqrE-nqrF. Sites: ATGTAACTTTATGACAA at -180 (score 4.6); TTGTAGTTAAATTTCAT at -109 (score 4.9). Genes: nqrA (Sama_2981): NADH:ubiquinone oxidoreductase, Na translocating, alpha subunit; nqrB (Sama_2980): NADH:ubiquinone oxidoreductase, Na translocating, hydrophobic membrane protein NqrB; nqrC (Sama_2979): NADH:ubiquinone oxidoreductase, Na translocating, gamma subunit; nqrD (Sama_2978): NADH:ubiquinone oxidoreductase, Na translocating, hydrophobic membrane protein NqrD; nqrE (Sama_2977): NADH:ubiquinone oxidoreductase, Na translocating, hydrophobic membrane protein NqrE; nqrF (Sama_2976): NADH:ubiquinone oxidoreductase, Na translocating, beta subunit.
- tal-pgi. Site: TTGTAATTTTTTTTCAT at -105 (score 4.8). Genes: tal (Sama_0913): transaldolase; pgi (Sama_0912): Glucose-6-phosphate isomerase (EC 5.3.1.9).
- adhE. Site: CTGTTGTTTTATTTCAG at -142 (score 4.3). Genes: adhE (Sama_1693): Alcohol dehydrogenase (EC 1.1.1.1).
- pykA. Site: TTGTAACTTTCCTACAT at -77 (score 4.6). Genes: pykA (Sama_1814): Pyruvate kinase (EC 2.7.1.40).
- zwf-pgl-edd-eda. Site: CTGTTGTTATATTACAA at -78 (score 5). Genes: zwf (Sama_1812): Glucose-6-phosphate 1-dehydrogenase (EC 1.1.1.49); pgl (Sama_1811): 6-phosphogluconolactonase (EC 3.1.1.31), eukaryotic type; edd (Sama_1810): Phosphogluconate dehydratase (EC 4.2.1.12); eda (Sama_1809): 2-dehydro-3-deoxyphosphogluconate aldolase (EC 4.1.2.14).
- hexR. Site: TTGTAATATAACAACAG at -251 (score 5). Genes: hexR (Sama_1813): Central carbohydrate metabolism transcription regulator HexR, RpiR family.
- ppsA. Site: TAGTAATAAAATTACAA at -112 (score 5.5). Genes: ppsA (Sama_2072): Phosphoenolpyruvate synthase (EC 2.7.9.2).
- gapB. Site: CTCTAATAAAATTACAA at -181 (score 5.2). Genes: gapB (Sama_1806): NADPH-dependent glyceraldehyde-3-phosphate dehydrogenase (EC 1.2.1.13).
- phk. Site: TTGTAATAAATTTACAA at -77 (score 5.5). Genes: phk (Sama_0915): Xylulose-5-phosphate phosphoketolase (EC 4.1.2.9).
- gapA2. Sites: ATGTAAAAATATAACGA at -122 (score 4.4); TGGTAATTTTACTACCA at -48 (score 4.6). Genes: gapA2 (Sama_1808): glyceraldehyde-3-phosphate dehydrogenase, type I.
